MIR526A1 (Homo sapiens): relations recorded in Comparative Toxicogenomics Database

MIR526A1 is affected by benzo[a]pyrene [PMID 27901495].